# ribonuclease U2
KEGG ortholog K23175
Symbol: RNU2
EC: 4.6.1.20

## Functional classification
  KEGG Orthology (KO) > Brite Hierarchies > Protein families: genetic information processing > Messenger RNA biogenesis
  Enzymes > 4. Lyases > 4.6  Phosphorus-oxygen lyases > 4.6.1  Phosphorus-oxygen lyases (only sub-subclass identified to date) > 4.6.1.20  ribonuclease U2
  Messenger RNA biogenesis > Eukaryotic type > mRNA degradation factors > Other degradation factors > RNases

## References
  Martinez-Ruiz A et al. Ribonuclease U2: cloning, production in Pichia pastoris and affinity chromatography purification of the active recombinant protein. FEMS Microbiol Lett 189:165-9 (2000) PMID:10930732
